A KEGG ortholog group

Functional classification:
- KEGG Orthology (KO) > Brite Hierarchies > Protein families: genetic information processing > Transcription factors
- Transcription factors > Prokaryotic type > Helix-turn-helix > TetR/AcrR family

Name of this ortholog: TetR/AcrR family transcriptional regulator, cholesterol catabolism regulator
KEGG ortholog K22107
Symbol: kstR

Genes in model organisms:
- Mycobacterium tuberculosis H37Rv: kstR

Cross-references:
- COG: COG1309

References:
- Kendall SL et al. A highly conserved transcriptional repressor controls a large regulon involved in lipid degradation in Mycobacterium smegmatis and Mycobacterium tuberculosis. Mol Microbiol 65:684-99 (2007) doi:10.1111/j.1365-2958.2007.05827.x
